Type: small molecule
Organism: Homo sapiens

Targets:
- [this small molecule] up-regulates the quantity of (3S)-3-hydroxy-3-methylglutaryl-CoA (small molecule) as its precursor. PMID 11479731
- [this small molecule] up-regulates the quantity of 3-oxo-fatty acyl-CoA (small molecule) as its precursor. PMID 38656551
- [this small molecule] up-regulates the quantity of coenzyme A(4-) (small molecule) as its precursor. PMID 19524112

Regulator: acetyl-CoA(4-)
Identifier: CHEBI:57288